H(+)/Cl(-) exchange transporter 7 (gene CLCN7, UniProt P51798, HMDBP08189, locus 16p13); also called Chloride channel protein 7, ClC-7, Chloride channel 7 alpha subunit

Organism: Homo sapiens
Location: Lysosome membrane; Multi-pass membrane protein
General function: Involved in ion channel activity
Specific function: Slowly voltage-gated channel mediating the exchange of chloride ions against protons. Functions as antiporter and contributes to the acidification of the lysosome lumen.
Domains: CBS (PF00571), Voltage_CLC (PF00654)

Associated metabolites:
Chloride ion

Gene Ontology:
Biological process: response to pH
Cellular component: integral to membrane; lysosomal membrane; cytoplasmic vesicle
Component: membrane; cell part
Function: transmembrane transporter activity; transporter activity; chloride channel activity; substrate-specific transmembrane transporter activity; ion transmembrane transporter activity; ion channel activity; anion channel activity; voltage-gated chloride channel activity
Molecular function: ATP binding; antiporter activity; voltage-gated chloride channel activity; chloride channel activity
Process: transmembrane transport; inorganic anion transport; anion transport; ion transport; transport; establishment of localization; chloride transport

References:
PMID 14702039, PMID 15489334, PMID 17081983, PMID 15616553, PMID 17897319, PMID 8543009, PMID 9565675, PMID 18449189, PMID 11207362, PMID 11741829, PMID 14584882, PMID 17033731